ugt1ab (ZFIN:ZDB-GENE-040426-2762)
Organism: Danio rerio
Type: Gene Ontology causal activity model

Annotated activities:
- ugt1ab has glucuronosyltransferase activity [direct assay: PMID 24728488]